Protein: Map4k1 (mitogen-activated protein kinase kinase kinase kinase 1)
Species: Mus musculus
Database: PhosphoSitePlus regulatory sites
Protein type: EC 2.7.11.1; KINASE; Kinase, protein; Protein kinase, STE; Protein kinase, Ser/Thr (non-receptor)
UniProt: P70218

Modified sites with a known effect (2):
- S171 phosphorylation: ATLARRLsFIGTPYW | domain Pkinase | function: enzymatic activity, induced | PMID 17895239
- Y379 phosphorylation: LSDSDDDyDDVDIPA | function: molecular association, regulation; enzymatic activity, induced | process: transcription, altered | protein binding: SLP76 (induced); BLNK (induced) | PMID 11487585; 11514608
